Organism: Acaryochloris marina (strain MBIC 11017)

Sub-pathway: L-tryptophan from chorismate
Step 3 of 5: N-(5'-phosphoribosyl)anthranilate isomerase, gene trpF (AM1_1638), UniProt B0CA72, EC 5.3.1.24
  N-(5-phospho-beta-D-ribosyl)anthranilate = 1-(2-carboxyphenylamino)-1-deoxy-D-ribulose 5-phosphate [RHEA:21540]
  Evidence for the pathway: by sequence model
Step 4 of 5: Indole-3-glycerol phosphate synthase, gene trpC (AM1_4360), UniProt B0CEU2, EC 4.1.1.48
  1-(2-carboxyphenylamino)-1-deoxy-D-ribulose 5-phosphate + H(+) = (1S,2R)-1-C-(indol-3-yl)glycerol 3-phosphate + CO2 + H2O [RHEA:23476]
  Evidence for the pathway: by sequence model
Step 5 of 5: Tryptophan synthase alpha chain, gene trpA (AM1_1347), UniProt B0C6F8, EC 4.2.1.20
  (1S,2R)-1-C-(indol-3-yl)glycerol 3-phosphate + L-serine = D-glyceraldehyde 3-phosphate + L-tryptophan + H2O [RHEA:10532]
  Function: The alpha subunit is responsible for the aldol cleavage of indoleglycerol phosphate to indole and glyceraldehyde 3-phosphate.
  Evidence for the pathway: by sequence model

Pathway: L-tryptophan biosynthesis (amino-acid biosynthesis) in Acaryochloris marina (strain MBIC 11017).
